Organism: Paracidovorax citrulli (strain AAC00-1) (Acidovorax citrulli)

Member: Bifunctional protein GlmU, gene glmU (Aave_4039), UniProt A1TUE2, EC 2.7.7.23, 2.3.1.157
  alpha-D-glucosamine 1-phosphate + acetyl-CoA = N-acetyl-alpha-D-glucosamine 1-phosphate + CoA + H(+) [RHEA:13725]
  N-acetyl-alpha-D-glucosamine 1-phosphate + UTP + H(+) = UDP-N-acetyl-alpha-D-glucosamine + diphosphate [RHEA:13509]
  Cofactors: Mg(2+)
  Location: Cytoplasm
  Function: Catalyzes the last two sequential reactions in the de novo biosynthetic pathway for UDP-N-acetylglucosamine (UDP-GlcNAc). The C-terminal domain catalyzes the transfer of acetyl group from acetyl coenzyme A to glucosamine-1-phosphate (GlcN-1-P) to produce N-acetylglucosamine-1-phosphate (GlcNAc-1-P), which is converted into UDP-GlcNAc by the transfer of uridine 5-monophosphate (from uridine 5-triphosphate), a reaction catalyzed by the N-terminal domain.
  Evidence for the pathway: by sequence model
Member: UDP-3-O-acylglucosamine N-acyltransferase, gene lpxD (Aave_1833), UniProt A1TN79, EC 2.3.1.191
  a UDP-3-O-[(3R)-3-hydroxyacyl]-alpha-D-glucosamine + a (3R)-hydroxyacyl-[ACP] = a UDP-2-N,3-O-bis[(3R)-3-hydroxyacyl]-alpha-D-glucosamine + holo-[ACP] + H(+) [RHEA:53836]
  Function: Catalyzes the N-acylation of UDP-3-O-acylglucosamine using 3-hydroxyacyl-ACP as the acyl donor. Is involved in the biosynthesis of lipid A, a phosphorylated glycolipid that anchors the lipopolysaccharide to the outer membrane of the cell.
  Evidence for the pathway: by sequence model

Pathway: LPS lipid A biosynthesis (bacterial outer membrane biogenesis) in Paracidovorax citrulli (strain AAC00-1) (Acidovorax citrulli).
